Complex: Adaptor complex AP-2
Organism: Schizosaccharomyces pombe 972h-
Complex Portal accession: CPX-26626

Adaptor complex that orchestrates the formation of membrane coats that mediate cargo selection and vesicle budding, for example by linking clathrin to the membrane surface of trans-Golgi network vesicles. AP-2 is involved in plasma membrane to endosome traffic.

Gene Ontology: vesicle-mediated transport (GO:0016192); AP-1 adaptor complex (GO:0030121); cargo adaptor activity (GO:0140312)

Components:
apl1 (AP-2 complex subunit beta, UniProt O43005)
apm4 (AP-2 complex subunit mu, UniProt Q09718)
apl3 (AP-2 complex subunit alpha, UniProt Q9C0W7)
aps2 (AP-2 complex subunit sigma, UniProt Q9Y7L6)

Comment: PSI-XML 2.5 interaction id 6058
Evidence: biological system reconstruction evidence based on inference from background scientific knowledge used in manual assertion (ECO:0005547)
References: PMID 26749213